ACL1/YCR051W (SGD:S000000647)
GO-CAM causal activity model. Organism: Saccharomyces cerevisiae S288C.

Annotated activities:
- ACL1 acts in ribosomal large subunit biogenesis [PMID 41909949]
- ACL1 has protein carrier activity; occurs in nucleus; part of ribosomal protein import into nucleus [PMID 41909949]
Other statements:
- ACL1 (located in cytoplasm) [PMID 14562095]
- ACL1 (located in nucleus) [PMID 14562095]